LRRC29: innate immunity interactions
Curated in InnateDB. Organism: Homo sapiens.

LRRC29 interacts with EGR1 (physical association; LRRC29 dna). chromatin immunoprecipitation assay, lymphocyte, chronic myeloid leukemia cell line, PMID 20690147